Pathway figure: Genes involved in cell-cell signaling significantly associated with ERbreast cancer cells in response to AA
Paper: Estrogen receptor-dependent genomic expression profiles in breast cancer cells in response to fatty acids. Faizeh Alquobaili, et al. J Carcinog. 2009;8:17. PMC2844056, F7
Candidate Homo sapiens genes, from OCR of the figure and alias matching: TNF, CARD8, CASP10, CST5, CASP9, SRPX, AVEN, BAX, BAD, NLRP1, COL11A2

Caption: Pathway analysis of genes involved in cell-cell signaling significantly associated with ERbreast cancer cells in response to AA. This cascade was down regulated in ER− cells only. Cells were treated with AA at 6 and 24 hrs. RNA was isolated and hybridized on the cDNA microarray slides as detailed in materials and methods. Images were analyzed using GenePix 6.0 and data were analyzed using GeneSpring 10.1
